Subunit: DNMT1
Organism: Homo sapiens

Complexes listed under this subunit:
1. PHF20L1, DNMT1 [PDB; PDB:6l1f]
2. DNMT1 x2 [PDB; PDB:3epz, PDB:4wxx]
3. DNMT1/DNMT3A: DNMT1, DNMT3A [SIGNOR]
4. DNMT1/DNMT3B: DNMT1, DNMT3B [SIGNOR]